Pathway figure: Curcumin promotes intrinsic apoptosis by directly diminishing the mitochondrial membrane potential, promoting the p53 tumor suppressor, and inhibiting the PI3K/Akt/mTOR growth pathway
Paper: From Spice to Survival: The Emerging Role of Curcumin in Cancer Immunotherapy. Jacob M. Parker, et al. Cancers (Basel). 2025 Aug;17(15). PMC12346215, F2
Candidate Homo sapiens genes, from OCR of the figure and alias matching: MTOR, BAX, FAS, APAF1, BID

Caption: Curcumin promotes intrinsic apoptosis by directly diminishing the mitochondrial membrane potential, promoting the p53 tumor suppressor, and inhibiting the PI3K/Akt/mTOR growth pathway. Curcumin also promotes extrinsic apoptosis by increasing the expression of death receptors DR4, DR5, and Fas
